Pathway figure: Synthetic pathway of CD-g-CS
Paper: Chitosan Grafted With β-Cyclodextrin: Synthesis, Characterization, Antimicrobial Activity, and Role as Absorbefacient and Solubilizer. Wen-Ya Ding, et al. Front Chem. 2018;6:657. PMC6335354, F1
